Candidate Homo sapiens genes, from OCR of the figure and alias matching: MTOR, MYC, BAD, IL7R, FOXO1, BCL2, MCL1, CCND3, RAG1, RAG2, BRWD1, IGK
Candidate Mus musculus genes, from OCR of the figure and alias matching: Mtor, Myc, Bad, Il7r, Foxo1, Bcl2, Mcl1, Ccnd3, Rag1, Rag2, Brwd1, Igk

Caption: The stages of B cell development represent sequential phases of proliferation and differentiation. The survival and proliferation of pro-B and large pre-B cells is driven by signaling from the IL-7R receptor. IL-7R activates two major signaling pathways, JAK–STAT5 and PI3K–AKT. JAK kinases phosphorylate STAT5, which then stimulates transcription of cyclin D3, that promotes cell proliferation, and BCL2/MCL1 that promote cell survival. In addition, STAT5 also represses BRWD1 and Igk accessibility and recombination. The PI3K–AKT pathway inhibits FOXO1 and 3A, which induce the recombination-activating gene products RAG1 and 2 that are essential for recombination. The PI3K–AKT pathway, in addition to repressing recombination, plays a crucial role in cell survival by repressing the proapopotic proteins BAD and BIM. Finally, IL-7R signaling serves to promote cell growth and glycolysis via PI3K–AKT signaling, which upregulates mTOR and MYC; these in turn drive glycolysis and cell growth. mTOR is also upregulated by PLC-γ, another target of IL-7R signaling [,–].
Paper: It Takes Three Receptors to Raise a B Cell. Kaitlin C. McLean, et al. Trends Immunol. ;41(7):629-642. PMC7331465, F1
Pathway figure: IL-7R Signaling Drives Proliferation and Survival while Preventing Premature Igk Recombination Programs During B Cell Development in Mice
